GTF2E2: innate immunity interactions
Curated in InnateDB. Organism: Homo sapiens.

APP physically associates with GTF2E2 (physical association). protein array, PMID 21832049
GTF2E2 physically associates with MCC (physical association). coimmunoprecipitation, epithelial cell, embryonic kidney cell line, PMID 21988832